N-acetylmuramate degradation in Bacillus pumilus (strain SAFR-032)

Class: Amino-sugar metabolism

Member: N-acetylmuramic acid 6-phosphate etherase, gene murQ (BPUM_0158), UniProt A8F9E0, EC 4.2.1.126
  N-acetyl-D-muramate 6-phosphate + H2O = N-acetyl-D-glucosamine 6-phosphate + (R)-lactate [RHEA:26410]
  Function: Specifically catalyzes the cleavage of the D-lactyl ether substituent of MurNAc 6-phosphate, producing GlcNAc 6-phosphate and D-lactate.
  Evidence for the pathway: by sequence model
